3-Hydroxy-2-methyl-butyryl-CoA (cpd16897) in ModelSEED biochemistry

formula C26H41N7O18P3S, charge -3, mass 864.0

BiGG 3hmbcoa

Formed in:
- H2O + H+ + Tiglyl-CoA <=> 3-Hydroxy-2-methyl-butyryl-CoA (rxn13450)
Consumed in:
- NAD + 3-Hydroxy-2-methyl-butyryl-CoA <=> NADH + 2 H+ + 2-Methylacetoacetyl-CoA (rxn13419)